Involvement of uPARB3 integrin signaling in calcineurin/NFAT activation-induced podocyte injury and proteinuria
The calcineurin–NFAT pathway allows for urokinase receptor-mediated beta3 integrin signaling to cause podocyte injury. Bin Zhang, et al. J Mol Med (Berl). ;90(12):1407-1420. PMC4109322, F8

Involvement of uPAR-β3 integrin signaling in calcineurin/NFAT activation-induced podocyte injury and proteinuria. Our in vivo results show that calcineurin-NFAT inhibition reduced proteinuria and inhibited uPAR expression and β3 integrin activation in NTX rats and LPS mice. Given recent evidence of the involvement of uPAR-β3 integrin signaling in podocyte dysfunction and proteinuria [, ], it is possible that the anti-proteinuric effect of CsA may be attributed to its inhibition of uPAR signaling in podocytes. The results from NFATc1nuc transgene mice, along with those from Wang et al. and Nijenhuis et al. [, ], suggested a NFAT activation-induced podoycte injury and proteinuria in mice. Importantly, the present results show that NFAT is able to regulate uPAR expression. All together, these findings suggest the involvement of uPAR signaling in calcineurin/NFAT activation-induced podocyte injury and proteinuria
